A drug

## Efficacy
- Immunizing agent (passive), Prophylactic (hepatitis B)

## Diseases
- Hepatitis B

This drug is Hepatitis B immune globulin (USP).
KEGG drug D04431
Also called: Hepatitis B immnoglobulin; Bayhep B (TN); Fovepta (TN)

## Classification
- Anatomical Therapeutic Chemical (ATC) classification > J ANTIINFECTIVES FOR SYSTEMIC USE > J06 IMMUNE SERA AND IMMUNOGLOBULINS > J06B IMMUNOGLOBULINS > J06BB Specific immunoglobulins > J06BB04 Hepatitis B immunoglobulin
- USP drug classification > Immunological Agents > Immunoglobulins > Hepatitis B Immune Globulin
- New drug approvals in Europe [br08329.html] > European public assessment reports (EPAR) authorised medicine

## Comment
- ATC code: J06BB04
- Product: D04431<US>

## Cross-references
- PubChem: 47206301
